Rag2: innate immunity interactions
Curated in InnateDB. Organism: Mus musculus.

- Myb interacts with Rag2 (physical association; Rag2 dna). affinity chromatography technology, PMID 12244173; chromatin immunoprecipitation assays, pre-B cell, PMID 12244173; unspecified method, PMID 11781241
- Pax5 interacts with Rag2 (physical association; Rag2 dna). affinity chromatography technology, PMID 12244173; chromatin immunoprecipitation assays, pre-B cell, PMID 12244173; unspecified method, PMID 10845919
- Rag2 interacts with Lef1 (transcriptional regulation; Rag2 dna). affinity chromatography technology, PMID 12244173; chromatin immunoprecipitation assays, pre-B cell, PMID 12244173
- Rag2 physically interacts with Nfkb1 (physical interaction; Rag2 dna). chromatin immunoprecipitation assays, immature B cell, bone marrow, PMID 15845455
- Rel physically interacts with Rag2 (physical interaction; Rag2 dna). chromatin immunoprecipitation assays, immature B cell, bone marrow, PMID 15845455
- Rela physically interacts with Rag2 (physical interaction; Rag2 dna). chromatin immunoprecipitation assays, immature B cell, bone marrow, PMID 15845455